# Phosphoglycerate kinase (gene PGK1, UniProt Q58DJ6, BMDBP01150, locus Xq25)

Organism: Bos taurus
Type: enzyme
General function: Carbohydrate transport and metabolism

## Pathways
Carbohydrate degradation; Glycolysis (SMP0087222); Pyruvate from D-glyceraldehyde 3-phosphate: step 2/5

## Associated metabolites
3-Phosphoglyceric acid; ADP